MNXR197096: reaction in the MetaNetX namespace

Reaction: cannabidiol + CO2 = H(+) + cannabidiolate
Mass and charge balanced.
Compounds:
- cannabidiol (MNXM1370929; metacycM:CPD-7173), C21H30O2, charge 0, SMILES C=C(C)[C@H]1CCC(C)=C[C@H]1C1=C(O)C=C(CCCCC)C=C1O
- CO2 (MNXM13; chebi:16526), CO2, charge 0, SMILES O=C=O
- H(+) (MNXM1; mnx:PROTON), H, charge 1, SMILES [H+]
- cannabidiolate (MNXM45385; chebi:67136), C22H29O4, charge -1, SMILES C=C(C)[C@@H]1CCC(C)=C[C@H]1C1=C(O)C=C(CCCCC)C(C(=O)[O-])=C1O

The same reaction in each source database:
- MetaCyc RXN-7858: H+ + cannabidiolate => cannabidiol + CO2
